One subsystem of iE2348C_1286, a genome-scale metabolic model of Escherichia coli O127:H6 str. E2348/69: 2 reactions and 2 genes.

reaction | equation | compartment | EC | gene rule | PMID
Methylmalonate-semialdehyde dehydrogenase (propanol) | CoA + NAD+ + Propanal ⇌ H+ + NADH + Propanoyl-CoA | cytosol | 1.2.1.87 | E2348C_RS11500 | -
Alcohol dehydrogenase Propanal | H+ + NADH + Propanal ⇌ NAD+ + 1-Propanol | cytosol | 1.1.1.202, 1.1.1.21, 1.1.1.2, 1.1.1.1, 1.1.1.51 | E2348C_RS11505 | -

Subsystem: 1 2 Propanediol Catabolism